Text mining of the figure suggests these Homo sapiens genes: SOD2, IDH2, GPX1, PRDX5, ACAT1, HADHA, HMGCS2, AUH, ACAA2, ETFDH, ETFA, ETFB, ACOT13, ACY1, CPT2, DHRS4, MPC2, ALDH2, PC, GOT2, MDH2, GLUD1, FH, OTC, DLD, SDHA, ATP5F1A, ATP5F1B, ATP5F1D, ATP5F1E, ATP5F1C, SUCLA2, NDUFA2, NDUFB3, NDUFS1, UQCRC2, ACSF2
Text mining of the figure suggests these Mus musculus genes: Sod2, Idh2, Gpx1, Prdx5, H20, Acat1, Hadha, Hmgcs2, Auh, Acaa2, Etfdh, Etfa, Etfb, Acot13, Acy1, Acads, Acadm, Ivd, Cpt2, Dhrs4, Mpc2, Aldh2, pc, Got2, Mdh2, Glud1, fh, Otc, Dld, Sdha, Atp5f1a, Atp5f1b, Atp5f1d, Atp5f1e, Atp5f1c, Sucla2, Ndufa2, Ndufb3, Ndufs1, Uqcrc2, Acsf2

Caption: Ethanol induces hyperacetylation and hyposuccinylation of mitochondrial proteins involved in diverse metabolic pathways. Map depicts the main mitochondrial pathways showing differential acyl switching proteins identified in each pathway in colored boxes. See also and .
Paper: Quantifying Competition Among Mitochondrial Protein Acylation Events Induced by Ethanol Metabolism. Hadi R. Ali, et al. J Proteome Res. ;18(4):1513-1531. PMC6450748, F10
Pathway figure: Ethanol induces hyperacetylation and hyposuccinylation of mitochondrial proteins involved in diverse metabolic pathways
